# CRIP2
Organism: Homo sapiens
Identifier: P52943
Protein name: Cysteine-rich protein 2

Regulation collected from pathway and interaction resources:
PRKG1 (cGMP-dependent protein kinase 1) acts on CRIP2 [HPRD, HPRD-phos, PhosphoPoint, PhosphoSite, SIGNOR, iPTMnet, phosphoELM; PMID 10681529]
Signalling regulators without a cited paper, each activates CRIP2: PRKACA [PhosphoNetworks, Wang]
hsa-miR-1305 targets the mRNA of CRIP2 [miRTarBase; PMID 32019579]
Phosphorylation at Ser104 by PRKG1 [HPRD, KEA, SIGNOR, phosphoELM; PMID 10681529]
Phosphorylation at Ser178 by PRKG1 [HPRD, PhosphoSite, phosphoELM]
Binding partners, no direction known: ATN1 [HPRD, SPIKE; PMID 16713569]; SRF [HPRD, SPIKE; PMID 12530967, 16713569]

Intercellular roles and location: ecm, intracellular